S-(1,2-dichlorovinyl)cysteine (part 16 of 20)
Homo sapiens, Comparative Toxicogenomics Database, MeSH C039961

- [S-(1,2-dichlorovinyl)cysteine affects the susceptibility to Lipopolysaccharides] which results in increased expression of RNF157-AS1 mRNA (PMID 35811015)
- [S-(1,2-dichlorovinyl)cysteine affects the susceptibility to Lipopolysaccharides] which results in increased expression of RNF166 mRNA (PMID 35811015)
- [S-(1,2-dichlorovinyl)cysteine affects the susceptibility to Lipopolysaccharides] which results in increased expression of RNF19B mRNA (PMID 35811015)
- [S-(1,2-dichlorovinyl)cysteine co-treated with Lipopolysaccharides] results in increased expression of RNF19B mRNA (PMID 35811015)
- [S-(1,2-dichlorovinyl)cysteine affects the susceptibility to Lipopolysaccharides] which results in increased expression of RNF212B mRNA (PMID 35811015)
- [S-(1,2-dichlorovinyl)cysteine co-treated with Lipopolysaccharides] results in increased expression of RNF212B mRNA (PMID 35811015)
- [S-(1,2-dichlorovinyl)cysteine affects the susceptibility to Lipopolysaccharides] which results in increased expression of RNF213 mRNA (PMID 35811015)
- [S-(1,2-dichlorovinyl)cysteine affects the susceptibility to Lipopolysaccharides] which results in increased expression of RNU6-1316P mRNA (PMID 35811015)
- [S-(1,2-dichlorovinyl)cysteine co-treated with Lipopolysaccharides] results in increased expression of RNU6-173P mRNA (PMID 35811015)
- [S-(1,2-dichlorovinyl)cysteine affects the susceptibility to Lipopolysaccharides] which results in increased expression of RNU6-37P mRNA (PMID 35811015)
- S-(1,2-dichlorovinyl)cysteine inhibits the reaction [Lipopolysaccharides results in decreased expression of RNU6-403P mRNA] (PMID 35811015)
- [S-(1,2-dichlorovinyl)cysteine affects the susceptibility to Lipopolysaccharides] which results in increased expression of RNU6-638P mRNA (PMID 35811015)
- S-(1,2-dichlorovinyl)cysteine inhibits the reaction [Lipopolysaccharides results in decreased expression of RNU6-63P mRNA] (PMID 35811015)
- [S-(1,2-dichlorovinyl)cysteine co-treated with Lipopolysaccharides] results in increased expression of RNU6-807P mRNA (PMID 35811015)
- [S-(1,2-dichlorovinyl)cysteine co-treated with Lipopolysaccharides] results in increased expression of RNU6-925P mRNA (PMID 35811015)
- [S-(1,2-dichlorovinyl)cysteine affects the susceptibility to Lipopolysaccharides] which results in increased expression of RNU6ATAC16P mRNA (PMID 35811015)
- [S-(1,2-dichlorovinyl)cysteine co-treated with Lipopolysaccharides] results in decreased expression of RNU6ATAC18P mRNA (PMID 35811015)
- [S-(1,2-dichlorovinyl)cysteine affects the susceptibility to Lipopolysaccharides] which results in increased expression of RNU7-40P mRNA (PMID 35811015)
- S-(1,2-dichlorovinyl)cysteine inhibits the reaction [Lipopolysaccharides results in increased expression of RNU7-45P mRNA] (PMID 35811015)
- [S-(1,2-dichlorovinyl)cysteine affects the susceptibility to Lipopolysaccharides] which results in increased expression of RNVU1-32 mRNA (PMID 35811015)
- [S-(1,2-dichlorovinyl)cysteine affects the susceptibility to Lipopolysaccharides] which results in increased expression of ROBO1 mRNA (PMID 35811015)
- [S-(1,2-dichlorovinyl)cysteine affects the susceptibility to Lipopolysaccharides] which results in increased expression of ROR1-AS1 mRNA (PMID 35811015)
- [S-(1,2-dichlorovinyl)cysteine co-treated with Lipopolysaccharides] results in increased expression of ROR1-AS1 mRNA (PMID 35811015)
- [S-(1,2-dichlorovinyl)cysteine affects the susceptibility to Lipopolysaccharides] which results in increased expression of RORA mRNA (PMID 35811015)
- S-(1,2-dichlorovinyl)cysteine inhibits the reaction [Lipopolysaccharides results in decreased expression of RORA-AS1 mRNA] (PMID 35811015)
- [S-(1,2-dichlorovinyl)cysteine affects the susceptibility to Lipopolysaccharides] which results in increased expression of RORB mRNA (PMID 35811015)
- [S-(1,2-dichlorovinyl)cysteine co-treated with Lipopolysaccharides] results in increased expression of RORB mRNA (PMID 35811015)
- [S-(1,2-dichlorovinyl)cysteine affects the susceptibility to Lipopolysaccharides] which results in increased expression of ROS1 mRNA (PMID 35811015)
- [S-(1,2-dichlorovinyl)cysteine co-treated with Lipopolysaccharides] results in increased expression of ROS1 mRNA (PMID 35811015)
- [S-(1,2-dichlorovinyl)cysteine affects the susceptibility to Lipopolysaccharides] which results in increased expression of RPA4 mRNA (PMID 35811015)
- [S-(1,2-dichlorovinyl)cysteine affects the susceptibility to Lipopolysaccharides] which results in increased expression of RPGRIP1 mRNA (PMID 35811015)
- [S-(1,2-dichlorovinyl)cysteine affects the susceptibility to Lipopolysaccharides] which results in increased expression of RPL10P7 mRNA (PMID 35811015)
- [S-(1,2-dichlorovinyl)cysteine co-treated with Lipopolysaccharides] results in increased expression of RPL10P7 mRNA (PMID 35811015)
- S-(1,2-dichlorovinyl)cysteine inhibits the reaction [Lipopolysaccharides results in decreased expression of RPL12P27 mRNA] (PMID 35811015)
- [S-(1,2-dichlorovinyl)cysteine affects the susceptibility to Lipopolysaccharides] which results in increased expression of RPL17-C18ORF32 mRNA (PMID 35811015)
- [S-(1,2-dichlorovinyl)cysteine co-treated with Lipopolysaccharides] results in increased expression of RPL17-C18ORF32 mRNA (PMID 35811015)
- [S-(1,2-dichlorovinyl)cysteine affects the susceptibility to Lipopolysaccharides] which results in increased expression of RPL23AP93 mRNA (PMID 35811015)
- [S-(1,2-dichlorovinyl)cysteine co-treated with Lipopolysaccharides] results in increased expression of RPL23AP93 mRNA (PMID 35811015)
- [S-(1,2-dichlorovinyl)cysteine affects the susceptibility to Lipopolysaccharides] which results in increased expression of RPL34-DT mRNA (PMID 35811015)
- [S-(1,2-dichlorovinyl)cysteine affects the susceptibility to Lipopolysaccharides] which results in increased expression of RPL35AP26 mRNA (PMID 35811015)
- [S-(1,2-dichlorovinyl)cysteine co-treated with Lipopolysaccharides] results in increased expression of RPL7P24 mRNA (PMID 35811015)
- [S-(1,2-dichlorovinyl)cysteine affects the susceptibility to Lipopolysaccharides] which results in increased expression of RPL7P38 mRNA (PMID 35811015)
- [S-(1,2-dichlorovinyl)cysteine affects the susceptibility to Lipopolysaccharides] which results in increased expression of RPL7P50 mRNA (PMID 35811015)
- [S-(1,2-dichlorovinyl)cysteine co-treated with Lipopolysaccharides] results in increased expression of RPL7P50 mRNA (PMID 35811015)
- [S-(1,2-dichlorovinyl)cysteine affects the susceptibility to Lipopolysaccharides] which results in increased expression of RPLP1P6 mRNA (PMID 35811015)
- [S-(1,2-dichlorovinyl)cysteine affects the susceptibility to Lipopolysaccharides] which results in increased expression of RPP38-DT mRNA (PMID 35811015)
- [S-(1,2-dichlorovinyl)cysteine co-treated with Lipopolysaccharides] results in increased expression of RPP38-DT mRNA (PMID 35811015)
- [S-(1,2-dichlorovinyl)cysteine affects the susceptibility to Lipopolysaccharides] which results in increased expression of RPS26P21 mRNA (PMID 35811015)
- [S-(1,2-dichlorovinyl)cysteine affects the susceptibility to Lipopolysaccharides] which results in increased expression of RPS2P36 mRNA (PMID 35811015)
- S-(1,2-dichlorovinyl)cysteine inhibits the reaction [Lipopolysaccharides results in decreased expression of RPS7P12 mRNA] (PMID 35811015)
- [S-(1,2-dichlorovinyl)cysteine affects the susceptibility to Lipopolysaccharides] which results in increased expression of RRAD mRNA (PMID 35811015)
- [S-(1,2-dichlorovinyl)cysteine co-treated with Lipopolysaccharides] results in increased expression of RSAD2 mRNA (PMID 35811015)
- S-(1,2-dichlorovinyl)cysteine inhibits the reaction [Lipopolysaccharides results in increased expression of RSAD2 mRNA] (PMID 35811015)
- [S-(1,2-dichlorovinyl)cysteine affects the susceptibility to Lipopolysaccharides] which results in increased expression of RSPH10B mRNA (PMID 35811015)
- [S-(1,2-dichlorovinyl)cysteine affects the susceptibility to Lipopolysaccharides] which results in increased expression of RSPO1 mRNA (PMID 35811015)
- [S-(1,2-dichlorovinyl)cysteine co-treated with Lipopolysaccharides] results in decreased expression of RSPO1 mRNA (PMID 35811015)
- [S-(1,2-dichlorovinyl)cysteine affects the susceptibility to Lipopolysaccharides] which results in increased expression of RTCA-AS1 mRNA (PMID 35811015)
- [S-(1,2-dichlorovinyl)cysteine affects the susceptibility to Lipopolysaccharides] which results in increased expression of RTKN mRNA (PMID 35811015)
- [S-(1,2-dichlorovinyl)cysteine affects the susceptibility to Lipopolysaccharides] which results in increased expression of RTL3 mRNA (PMID 35811015)
- [S-(1,2-dichlorovinyl)cysteine affects the susceptibility to Lipopolysaccharides] which results in increased expression of RTL9 mRNA (PMID 35811015)
- [S-(1,2-dichlorovinyl)cysteine co-treated with Lipopolysaccharides] results in increased expression of RTL9 mRNA (PMID 35811015)
- [S-(1,2-dichlorovinyl)cysteine affects the susceptibility to Lipopolysaccharides] which results in increased expression of RTN4R mRNA (PMID 35811015)
- [S-(1,2-dichlorovinyl)cysteine co-treated with Lipopolysaccharides] results in decreased expression of RTN4R mRNA (PMID 35811015)
- [S-(1,2-dichlorovinyl)cysteine affects the susceptibility to Lipopolysaccharides] which results in increased expression of RTN4RL1 mRNA (PMID 35811015)
- [S-(1,2-dichlorovinyl)cysteine co-treated with Lipopolysaccharides] results in decreased expression of RTN4RL1 mRNA (PMID 35811015)
- [S-(1,2-dichlorovinyl)cysteine affects the susceptibility to Lipopolysaccharides] which results in increased expression of RTP2 mRNA (PMID 35811015)
- [S-(1,2-dichlorovinyl)cysteine co-treated with Lipopolysaccharides] results in decreased expression of RUNDC3A-AS1 mRNA (PMID 35811015)
- [S-(1,2-dichlorovinyl)cysteine affects the susceptibility to Lipopolysaccharides] which results in increased expression of RUNX1T1 mRNA (PMID 35811015)
- [S-(1,2-dichlorovinyl)cysteine affects the susceptibility to Lipopolysaccharides] which results in increased expression of RUNX3 mRNA (PMID 35811015)
- [S-(1,2-dichlorovinyl)cysteine affects the susceptibility to Lipopolysaccharides] which results in increased expression of RXFP1 mRNA (PMID 35811015)
- [S-(1,2-dichlorovinyl)cysteine affects the susceptibility to Lipopolysaccharides] which results in increased expression of RXRA mRNA (PMID 35811015)
- [S-(1,2-dichlorovinyl)cysteine affects the susceptibility to Lipopolysaccharides] which results in increased expression of RXRG mRNA (PMID 35811015)
- [S-(1,2-dichlorovinyl)cysteine affects the susceptibility to Lipopolysaccharides] which results in increased expression of S1PR1 mRNA (PMID 35811015)
- [S-(1,2-dichlorovinyl)cysteine co-treated with Lipopolysaccharides] results in decreased expression of S1PR1 mRNA (PMID 35811015)
- [S-(1,2-dichlorovinyl)cysteine affects the susceptibility to Lipopolysaccharides] which results in increased expression of S1PR3 mRNA (PMID 35811015)
- [S-(1,2-dichlorovinyl)cysteine co-treated with Lipopolysaccharides] results in decreased expression of S1PR5 mRNA (PMID 35811015)
- S-(1,2-dichlorovinyl)cysteine inhibits the reaction [Lipopolysaccharides results in increased expression of SALL1 mRNA] (PMID 35811015)
- [S-(1,2-dichlorovinyl)cysteine co-treated with Lipopolysaccharides] results in decreased expression of SAMD11 mRNA (PMID 35811015)
- [S-(1,2-dichlorovinyl)cysteine affects the susceptibility to Lipopolysaccharides] which results in increased expression of SAMD9 mRNA (PMID 35811015)
- S-(1,2-dichlorovinyl)cysteine inhibits the reaction [Lipopolysaccharides results in increased expression of SAMD9L mRNA] (PMID 35811015)
- [S-(1,2-dichlorovinyl)cysteine co-treated with Lipopolysaccharides] results in increased expression of SAPCD1-AS1 mRNA (PMID 35811015)
- [S-(1,2-dichlorovinyl)cysteine affects the susceptibility to Lipopolysaccharides] which results in increased expression of SASH3 mRNA (PMID 35811015)
- [S-(1,2-dichlorovinyl)cysteine co-treated with Lipopolysaccharides] results in decreased expression of SASH3 mRNA (PMID 35811015)
- [S-(1,2-dichlorovinyl)cysteine affects the susceptibility to Lipopolysaccharides] which results in increased expression of SAT1 mRNA (PMID 35811015)
- [S-(1,2-dichlorovinyl)cysteine co-treated with Lipopolysaccharides] results in increased expression of SAT1 mRNA (PMID 35811015)
- S-(1,2-dichlorovinyl)cysteine inhibits the reaction [Lipopolysaccharides results in decreased expression of SAXO2 mRNA] (PMID 35811015)
- [S-(1,2-dichlorovinyl)cysteine affects the susceptibility to Lipopolysaccharides] which results in increased expression of SBK1 mRNA (PMID 35811015)
- [S-(1,2-dichlorovinyl)cysteine co-treated with Lipopolysaccharides] results in decreased expression of SBK1 mRNA (PMID 35811015)
- [S-(1,2-dichlorovinyl)cysteine affects the susceptibility to Lipopolysaccharides] which results in increased expression of SBK3 mRNA (PMID 35811015)
- [S-(1,2-dichlorovinyl)cysteine affects the susceptibility to Lipopolysaccharides] which results in increased expression of SBSN mRNA (PMID 35811015)
- [S-(1,2-dichlorovinyl)cysteine co-treated with Lipopolysaccharides] results in increased expression of SBSN mRNA (PMID 35811015)
- [S-(1,2-dichlorovinyl)cysteine affects the susceptibility to Lipopolysaccharides] which results in increased expression of SCAMP5 mRNA (PMID 35811015)
- [S-(1,2-dichlorovinyl)cysteine co-treated with Lipopolysaccharides] results in decreased expression of SCAMP5 mRNA (PMID 35811015)
- [S-(1,2-dichlorovinyl)cysteine affects the susceptibility to Lipopolysaccharides] which results in increased expression of SCAT8 mRNA (PMID 35811015)
- [S-(1,2-dichlorovinyl)cysteine affects the susceptibility to Lipopolysaccharides] which results in increased expression of SCIMP mRNA (PMID 35811015)
- [S-(1,2-dichlorovinyl)cysteine co-treated with Lipopolysaccharides] results in decreased expression of SCIMP mRNA (PMID 35811015)
- [S-(1,2-dichlorovinyl)cysteine co-treated with Lipopolysaccharides] results in decreased expression of SCIN mRNA (PMID 35811015)
- [S-(1,2-dichlorovinyl)cysteine co-treated with Lipopolysaccharides] results in increased expression of SCN11A mRNA (PMID 35811015)
- S-(1,2-dichlorovinyl)cysteine inhibits the reaction [Lipopolysaccharides results in increased expression of SCN1B mRNA] (PMID 35811015)
- S-(1,2-dichlorovinyl)cysteine inhibits the reaction [Lipopolysaccharides results in decreased expression of SCN4A mRNA] (PMID 35811015)
- [S-(1,2-dichlorovinyl)cysteine affects the susceptibility to Lipopolysaccharides] which results in increased expression of SCN8A mRNA (PMID 35811015)
- [S-(1,2-dichlorovinyl)cysteine co-treated with Lipopolysaccharides] results in increased expression of SCN8A mRNA (PMID 35811015)
- [S-(1,2-dichlorovinyl)cysteine affects the susceptibility to Lipopolysaccharides] which results in increased expression of SCOC-AS1 mRNA (PMID 35811015)
- [S-(1,2-dichlorovinyl)cysteine affects the susceptibility to Lipopolysaccharides] which results in increased expression of SCRG1 mRNA (PMID 35811015)
- [S-(1,2-dichlorovinyl)cysteine affects the susceptibility to Lipopolysaccharides] which results in increased expression of SDC4 mRNA (PMID 35811015)
- [S-(1,2-dichlorovinyl)cysteine co-treated with Lipopolysaccharides] results in increased expression of SELE mRNA (PMID 35811015)
- S-(1,2-dichlorovinyl)cysteine inhibits the reaction [Lipopolysaccharides results in increased expression of SELE mRNA] (PMID 35811015)
- [S-(1,2-dichlorovinyl)cysteine co-treated with Lipopolysaccharides] results in decreased expression of SELENOP mRNA (PMID 35811015)
- [S-(1,2-dichlorovinyl)cysteine affects the susceptibility to Lipopolysaccharides] which results in increased expression of SELPLG mRNA (PMID 35811015)
- S-(1,2-dichlorovinyl)cysteine inhibits the reaction [Lipopolysaccharides results in increased expression of SEMA3A mRNA] (PMID 35811015)
- S-(1,2-dichlorovinyl)cysteine inhibits the reaction [Lipopolysaccharides results in increased expression of SEMA3C mRNA] (PMID 35811015)
- S-(1,2-dichlorovinyl)cysteine inhibits the reaction [Lipopolysaccharides results in increased expression of SEMA3D mRNA] (PMID 35811015)
- [S-(1,2-dichlorovinyl)cysteine co-treated with Lipopolysaccharides] results in increased expression of SEMA3E mRNA (PMID 35811015)
- [S-(1,2-dichlorovinyl)cysteine affects the susceptibility to Lipopolysaccharides] which results in increased expression of SEMA3G mRNA (PMID 35811015)
- [S-(1,2-dichlorovinyl)cysteine co-treated with Lipopolysaccharides] results in decreased expression of SEMA3G mRNA (PMID 35811015)
- [S-(1,2-dichlorovinyl)cysteine affects the susceptibility to Lipopolysaccharides] which results in increased expression of SEMA4C mRNA (PMID 35811015)
- [S-(1,2-dichlorovinyl)cysteine co-treated with Lipopolysaccharides] results in decreased expression of SEMA4C mRNA (PMID 35811015)
- [S-(1,2-dichlorovinyl)cysteine co-treated with Lipopolysaccharides] results in decreased expression of SEMA4D mRNA (PMID 35811015)
- [S-(1,2-dichlorovinyl)cysteine affects the susceptibility to Lipopolysaccharides] which results in increased expression of SEMA5B mRNA (PMID 35811015)
- [S-(1,2-dichlorovinyl)cysteine co-treated with Lipopolysaccharides] results in decreased expression of SEMA6A mRNA (PMID 35811015)
- [S-(1,2-dichlorovinyl)cysteine co-treated with Lipopolysaccharides] results in decreased expression of SEPTIN3 mRNA (PMID 35811015)
- S-(1,2-dichlorovinyl)cysteine inhibits the reaction [Lipopolysaccharides results in decreased expression of SEPTIN7P9 mRNA] (PMID 35811015)
- [S-(1,2-dichlorovinyl)cysteine affects the susceptibility to Lipopolysaccharides] which results in increased expression of SEPTIN9-DT mRNA (PMID 35811015)
- [S-(1,2-dichlorovinyl)cysteine co-treated with Lipopolysaccharides] results in increased expression of SEPTIN9-DT mRNA (PMID 35811015)
- [S-(1,2-dichlorovinyl)cysteine affects the susceptibility to Lipopolysaccharides] which results in increased expression of SERF1A mRNA (PMID 35811015)
- [S-(1,2-dichlorovinyl)cysteine co-treated with Lipopolysaccharides] results in decreased expression of SERHL2 mRNA (PMID 35811015)
- [S-(1,2-dichlorovinyl)cysteine affects the susceptibility to Lipopolysaccharides] which results in increased expression of SERPINA2 mRNA (PMID 35811015)
- [S-(1,2-dichlorovinyl)cysteine co-treated with Lipopolysaccharides] results in increased expression of SERPINA2 mRNA (PMID 35811015)
- [S-(1,2-dichlorovinyl)cysteine affects the susceptibility to Lipopolysaccharides] which results in increased expression of SERPINA6 mRNA (PMID 35811015)
- [S-(1,2-dichlorovinyl)cysteine co-treated with Lipopolysaccharides] results in increased expression of SERPINA6 mRNA (PMID 35811015)
- [S-(1,2-dichlorovinyl)cysteine affects the susceptibility to Lipopolysaccharides] which results in increased expression of SERPINA9 mRNA (PMID 35811015)
- [S-(1,2-dichlorovinyl)cysteine co-treated with Lipopolysaccharides] results in increased expression of SERPINA9 mRNA (PMID 35811015)
- [S-(1,2-dichlorovinyl)cysteine affects the susceptibility to Lipopolysaccharides] which results in increased expression of SERPINB12 mRNA (PMID 35811015)
- [S-(1,2-dichlorovinyl)cysteine co-treated with Lipopolysaccharides] results in increased expression of SERPINB13 mRNA (PMID 35811015)
- S-(1,2-dichlorovinyl)cysteine inhibits the reaction [Lipopolysaccharides results in increased expression of SERPINB2 mRNA] (PMID 35811015)
- [S-(1,2-dichlorovinyl)cysteine affects the susceptibility to Lipopolysaccharides] which results in increased expression of SERPINB4 mRNA (PMID 35811015)
- [S-(1,2-dichlorovinyl)cysteine co-treated with Lipopolysaccharides] results in increased expression of SERPINB4 mRNA (PMID 35811015)
- [S-(1,2-dichlorovinyl)cysteine affects the susceptibility to Lipopolysaccharides] which results in increased expression of SERPINB7 mRNA (PMID 35811015)
- [S-(1,2-dichlorovinyl)cysteine co-treated with Lipopolysaccharides] results in increased expression of SERPINB7 mRNA (PMID 35811015)
- S-(1,2-dichlorovinyl)cysteine inhibits the reaction [Lipopolysaccharides results in increased expression of SERPINB9 mRNA] (PMID 35811015)
- S-(1,2-dichlorovinyl)cysteine inhibits the reaction [Lipopolysaccharides results in increased expression of SERPINB9P1 mRNA] (PMID 35811015)
- [S-(1,2-dichlorovinyl)cysteine co-treated with Lipopolysaccharides] results in increased expression of SERPINE2 mRNA (PMID 35811015)
- S-(1,2-dichlorovinyl)cysteine inhibits the reaction [Lipopolysaccharides results in increased expression of SERPINE2 mRNA] (PMID 35811015)
- [S-(1,2-dichlorovinyl)cysteine affects the susceptibility to Lipopolysaccharides] which results in increased expression of SERPINF2 mRNA (PMID 35811015)
- [S-(1,2-dichlorovinyl)cysteine affects the susceptibility to Lipopolysaccharides] which results in increased expression of SERPING1 mRNA (PMID 35811015)
- [S-(1,2-dichlorovinyl)cysteine affects the susceptibility to Lipopolysaccharides] which results in increased expression of SERPINI2 mRNA (PMID 35811015)
- [S-(1,2-dichlorovinyl)cysteine co-treated with Lipopolysaccharides] results in increased expression of SERPINI2 mRNA (PMID 35811015)
- [S-(1,2-dichlorovinyl)cysteine affects the susceptibility to Lipopolysaccharides] which results in increased expression of SESN1 mRNA (PMID 35811015)
- [S-(1,2-dichlorovinyl)cysteine co-treated with Lipopolysaccharides] results in decreased expression of SESN1 mRNA (PMID 35811015)
- [S-(1,2-dichlorovinyl)cysteine co-treated with Lipopolysaccharides] results in increased expression of SFN mRNA (PMID 35811015)
- [S-(1,2-dichlorovinyl)cysteine affects the susceptibility to Lipopolysaccharides] which results in increased expression of SFTPB mRNA (PMID 35811015)
- [S-(1,2-dichlorovinyl)cysteine affects the susceptibility to Lipopolysaccharides] which results in increased expression of SFXN3 mRNA (PMID 35811015)
- [S-(1,2-dichlorovinyl)cysteine co-treated with Lipopolysaccharides] results in decreased expression of SFXN3 mRNA (PMID 35811015)
- [S-(1,2-dichlorovinyl)cysteine affects the susceptibility to Lipopolysaccharides] which results in increased expression of SGK1 mRNA (PMID 35811015)
- [S-(1,2-dichlorovinyl)cysteine affects the susceptibility to Lipopolysaccharides] which results in increased expression of SGMS2 mRNA (PMID 35811015)
- [S-(1,2-dichlorovinyl)cysteine affects the susceptibility to Lipopolysaccharides] which results in increased expression of SGO1-AS1 mRNA (PMID 35811015)
- [S-(1,2-dichlorovinyl)cysteine affects the susceptibility to Lipopolysaccharides] which results in increased expression of SGPP2 mRNA (PMID 35811015)
- [S-(1,2-dichlorovinyl)cysteine co-treated with Lipopolysaccharides] results in increased expression of SGPP2 mRNA (PMID 35811015)
- [S-(1,2-dichlorovinyl)cysteine co-treated with Lipopolysaccharides] results in increased expression of SGTB mRNA (PMID 35811015)
- [S-(1,2-dichlorovinyl)cysteine affects the susceptibility to Lipopolysaccharides] which results in increased expression of SH2D3A mRNA (PMID 35811015)
- [S-(1,2-dichlorovinyl)cysteine affects the susceptibility to Lipopolysaccharides] which results in increased expression of SH2D3C mRNA (PMID 35811015)
- [S-(1,2-dichlorovinyl)cysteine co-treated with Lipopolysaccharides] results in decreased expression of SH2D3C mRNA (PMID 35811015)
- [S-(1,2-dichlorovinyl)cysteine co-treated with Lipopolysaccharides] results in decreased expression of SH2D4A mRNA (PMID 35811015)
- [S-(1,2-dichlorovinyl)cysteine affects the susceptibility to Lipopolysaccharides] which results in increased expression of SH2D6 mRNA (PMID 35811015)
- [S-(1,2-dichlorovinyl)cysteine co-treated with Lipopolysaccharides] results in increased expression of SH2D6 mRNA (PMID 35811015)
- [S-(1,2-dichlorovinyl)cysteine affects the susceptibility to Lipopolysaccharides] which results in increased expression of SH2D7 mRNA (PMID 35811015)
- [S-(1,2-dichlorovinyl)cysteine co-treated with Lipopolysaccharides] results in increased expression of SH2D7 mRNA (PMID 35811015)
- [S-(1,2-dichlorovinyl)cysteine affects the susceptibility to Lipopolysaccharides] which results in increased expression of SH3GL2 mRNA (PMID 35811015)
- [S-(1,2-dichlorovinyl)cysteine co-treated with Lipopolysaccharides] results in decreased expression of SH3PXD2A-AS1 mRNA (PMID 35811015)
- [S-(1,2-dichlorovinyl)cysteine affects the susceptibility to Lipopolysaccharides] which results in increased expression of SH3RF2 mRNA (PMID 35811015)
- [S-(1,2-dichlorovinyl)cysteine co-treated with Lipopolysaccharides] results in decreased expression of SH3RF2 mRNA (PMID 35811015)
- [S-(1,2-dichlorovinyl)cysteine co-treated with Lipopolysaccharides] results in decreased expression of SH3RF3 mRNA (PMID 35811015)
- [S-(1,2-dichlorovinyl)cysteine affects the susceptibility to Lipopolysaccharides] which results in increased expression of SH3TC1 mRNA (PMID 35811015)
- [S-(1,2-dichlorovinyl)cysteine co-treated with Lipopolysaccharides] results in decreased expression of SH3TC1 mRNA (PMID 35811015)
- S-(1,2-dichlorovinyl)cysteine inhibits the reaction [Lipopolysaccharides results in decreased expression of SH3TC2 mRNA] (PMID 35811015)
- [S-(1,2-dichlorovinyl)cysteine affects the susceptibility to Lipopolysaccharides] which results in increased expression of SH3TC2-DT mRNA (PMID 35811015)
- S-(1,2-dichlorovinyl)cysteine inhibits the reaction [Lipopolysaccharides results in increased expression of SHH mRNA] (PMID 35811015)
- S-(1,2-dichlorovinyl)cysteine inhibits the reaction [Lipopolysaccharides results in increased expression of SHISA3 mRNA] (PMID 35811015)
- S-(1,2-dichlorovinyl)cysteine inhibits the reaction [Lipopolysaccharides results in increased expression of SHISA9 mRNA] (PMID 35811015)
- [S-(1,2-dichlorovinyl)cysteine affects the susceptibility to Lipopolysaccharides] which results in increased expression of SHISAL1 mRNA (PMID 35811015)
- [S-(1,2-dichlorovinyl)cysteine co-treated with Lipopolysaccharides] results in decreased expression of SHISAL2A mRNA (PMID 35811015)
- [S-(1,2-dichlorovinyl)cysteine affects the susceptibility to Lipopolysaccharides] which results in increased expression of SHMT1 mRNA (PMID 35811015)
- [S-(1,2-dichlorovinyl)cysteine co-treated with Lipopolysaccharides] results in decreased expression of SHROOM2 mRNA (PMID 35811015)
- S-(1,2-dichlorovinyl)cysteine promotes the reaction [Lipopolysaccharides results in decreased expression of SHROOM2 mRNA] (PMID 35811015)
- S-(1,2-dichlorovinyl)cysteine inhibits the reaction [Lipopolysaccharides results in increased expression of SHROOM3 mRNA] (PMID 35811015)
- [S-(1,2-dichlorovinyl)cysteine co-treated with Lipopolysaccharides] results in decreased expression of SIGLEC11 mRNA (PMID 35811015)
- [S-(1,2-dichlorovinyl)cysteine co-treated with Lipopolysaccharides] results in decreased expression of SIGLEC16 mRNA (PMID 35811015)
- [S-(1,2-dichlorovinyl)cysteine co-treated with Lipopolysaccharides] results in decreased expression of SIGLEC17P mRNA (PMID 35811015)
- S-(1,2-dichlorovinyl)cysteine inhibits the reaction [Lipopolysaccharides results in decreased expression of SIGLEC18P mRNA] (PMID 35811015)
- [S-(1,2-dichlorovinyl)cysteine affects the susceptibility to Lipopolysaccharides] which results in increased expression of SIGLEC9 mRNA (PMID 35811015)
- [S-(1,2-dichlorovinyl)cysteine co-treated with Lipopolysaccharides] results in decreased expression of SIGLEC9 mRNA (PMID 35811015)
- [S-(1,2-dichlorovinyl)cysteine affects the susceptibility to Lipopolysaccharides] which results in increased expression of SIGLECL1 mRNA (PMID 35811015)
- [S-(1,2-dichlorovinyl)cysteine co-treated with Lipopolysaccharides] results in increased expression of SIGLECL1 mRNA (PMID 35811015)
- [S-(1,2-dichlorovinyl)cysteine affects the susceptibility to Lipopolysaccharides] which results in increased expression of SIK1 mRNA (PMID 35811015)
- [S-(1,2-dichlorovinyl)cysteine co-treated with Lipopolysaccharides] results in increased expression of SIK1 mRNA (PMID 35811015)
- [S-(1,2-dichlorovinyl)cysteine affects the susceptibility to Lipopolysaccharides] which results in increased expression of SIM1 mRNA (PMID 35811015)
- [S-(1,2-dichlorovinyl)cysteine co-treated with Lipopolysaccharides] results in increased expression of SIM1 mRNA (PMID 35811015)
- [S-(1,2-dichlorovinyl)cysteine affects the susceptibility to Lipopolysaccharides] which results in increased expression of SIM2 mRNA (PMID 35811015)
- [S-(1,2-dichlorovinyl)cysteine affects the susceptibility to Lipopolysaccharides] which results in increased expression of SIRPB2 mRNA (PMID 35811015)
- [S-(1,2-dichlorovinyl)cysteine co-treated with Lipopolysaccharides] results in decreased expression of SIT1 mRNA (PMID 35811015)
- S-(1,2-dichlorovinyl)cysteine inhibits the reaction [Lipopolysaccharides results in decreased expression of SIT1 mRNA] (PMID 35811015)
- [S-(1,2-dichlorovinyl)cysteine affects the susceptibility to Lipopolysaccharides] which results in increased expression of SIX4 mRNA (PMID 35811015)
